MNXR193300: enoyl-[acyl-carrier-protein] reductase (NADPH, Si-specific)

Reaction: a (2E)-7-methyloct-2-enoyl-[acp] + H(+) + NADPH = a 7-methyloctanoyl-[acp] + NADP(+)
Mass and charge balanced.
Compounds:
- a (2E)-7-methyloct-2-enoyl-[acp] (MNXM1133925; metacycM:7-Methyl-Oct-2-enoyl-ACPs), C23H39N3O9PS*2, charge -1, SMILES [*]N[C@@H](COP(=O)([O-])OCC(C)(C)[C@@H](O)C(=O)NCCC(=O)NCCSC(=O)/C=C/CCCC(C)C)C([*])=O
- H(+) (MNXM1; mnx:PROTON), H, charge 1, SMILES [H+]
- NADPH (MNXM738702; chebi:57783), C21H26N7O17P3, charge -4, SMILES NC(=O)C1=CN([C@@H]2O[C@H](COP(=O)([O-])OP(=O)([O-])OC[C@H]3O[C@@H](N4C=NC5=C4N=CN=C5N)[C@H](OP(=O)([O-])[O-])[C@@H]3O)[C@@H](O)[C@H]2O)C=CC1
- a 7-methyloctanoyl-[acp] (MNXM1133926; metacycM:7-Methyloctanoyl-ACPs), C23H41N3O9PS*2, charge -1, SMILES [*]N[C@@H](COP(=O)([O-])OCC(C)(C)[C@@H](O)C(=O)NCCC(=O)NCCSC(=O)CCCCCC(C)C)C([*])=O
- NADP(+) (MNXM5; chebi:58349), C21H25N7O17P3, charge -3, SMILES NC(=O)C1=CC=C[N+]([C@@H]2O[C@H](COP(=O)([O-])OP(=O)([O-])OC[C@H]3O[C@@H](N4C=NC5=C4N=CN=C5N)[C@H](OP(=O)([O-])[O-])[C@@H]3O)[C@@H](O)[C@H]2O)=C1
EC numbers: 1.3.1.10 (enoyl-[acyl-carrier-protein] reductase (NADPH, Si-specific)); 1.3.1.104 (enoyl-[acyl-carrier-protein] reductase)

The same reaction in each source database:
- MetaCyc RXN-21653: a 7-methyloctanoyl-[acp] + NADP+ <= a (2E)-7-methyloct-2-enoyl-[acp] + NADPH + H+
